Reaction: PMF (MNXM01) [side 1] + Fe(2+) (MNXM1370983) [side 2] + K(+) (MNXM95) [side 1] = PMF (MNXM01) [side 2] + Fe(2+) (MNXM1370983) [side 1] + K(+) (MNXM95) [side 2]
Mass and charge balanced. Transport between compartments.
Compounds:
- PMF (MNXM01; mnx:PMF), H, charge 1, SMILES [H+]
- Fe(2+) (MNXM1370983; chebi:29033), Fe, charge 2, SMILES [Fe+2]
- K(+) (MNXM95; chebi:29103), K, charge 1, SMILES [K+]

The same reaction in each source database:
- BiGG: H+ [cytosol] + Potassium [cytosol] + Fe2+ mitochondria [periplasm] = Fe2+ mitochondria [cytosol] + H+ [periplasm] + Potassium [periplasm]

Names: Iron(II) transport out via antiport (periplasm)

Source identifiers: BiGG FE2t4pp
MetaNetX MNXR99507
